A KEGG ortholog group

The ortholog described above: DNA-binding protein SATB2
KEGG ortholog K23226
Symbol: SATB2

[Genes in model organisms]
* Homo sapiens (human): SATB2
* Mus musculus (house mouse): Satb2
* Rattus norvegicus (rat): Satb2
